Pathway figure: Emerging role of CaMKII in cancer
Paper: The emerging role of CaMKII in cancer. Yan-yang Wang, et al. Oncotarget. 2015 May 20;6(14):11725-11734. PMC4494900, F3
Automatic matches of the figure's words to Homo sapiens gene names (unchecked): TIAM1, CDC25C, CDK4

Caption: CaMKII activates cyclin-dependent kinase inhibitor 1B (p27Kip1) via the mitogen-activated/extracellular regulated kinase (MEK)/extracellular signal-regulated kinase (Erk) pathway. Activated p27kip1 will then inhibit cyclin-dependent kinase 4 (Cdk4)/CyclinD1 complexes, and therefore retinoblastoma (Rb) phosphorylation and E2F activation, induce cell cycle progression. CaMKII phosphorylates T-lymphoma and metastasis gene 1 (Tiam1) and then increases the activation of ras-related C3 botulinum toxin substrate 1(Rac1). The activation of Rac1 inhibits the expression of p21CIP/KIP. This leads to a cell cycle progression. CaMKII increases the phosphorylation of cell division cycle 25c (cdc25c) and actives p34cdc2/Cyclin B, causes the cell cycle progression. CaMKII suppresses cell cycle progression by stabilization of p53 via CaMKII-dependent phosphorylation of RING-H2 type E3 ligase (Pirh2).
